Reaction: 2 H(+) (MNXM1) + (+)-epi-isozizaene (MNXM727899) + 2 O2 (MNXM735438) + 2 NADPH (MNXM738702) = 2 NADP(+) (MNXM5) + albaflavenone (MNXM732082) + 3 H2O (WATER)
Mass and charge balanced.

The same reaction in each source database:
- ModelSEED: 2 NADPH + 2 O2 + 2 H+ + epi-Isozizaene = 3 H2O + 2 NADP + Albaflavenone

Names: epi-isozizaene 5-monooxygenase; RXN-13194.c
EC numbers: 1.14.13.106 (Transferred entry: 1.14.15.39)
Source identifiers: ModelSEED rxn23461
MetaNetX MNXR198653
